MNXR174847: ATP phosphohydrolase (disaccharide-importing)

Reaction: agarobiose [side 1] + H(+) [side 1] + ADP [side 1] + phosphate [side 1] = agarobiose [side 2] + ATP [side 1] + H2O [side 1]
Mass and charge balanced. Transport between compartments.
Compounds:
- agarobiose (MNXM15773; metacycM:CPD-13431), C12H20O10, charge 0, SMILES OC[C@H]1O[C@@H](O[C@H]2[C@H]3OC[C@@H]2O[C@@H](O)[C@H]3O)[C@H](O)[C@@H](O)[C@H]1O
- H(+) (MNXM1; mnx:PROTON), H, charge 1, SMILES [H+]
- ADP (MNXM40333; chebi:456216), C10H12N5O10P2, charge -3, SMILES NC1=NC=NC2=C1N=CN2[C@@H]1O[C@H](COP(=O)([O-])OP(=O)([O-])[O-])[C@@H](O)[C@H]1O
- phosphate (MNXM9; chebi:43474), HO4P, charge -2, SMILES [H]OP(=O)([O-])[O-]
- ATP (MNXM3; chebi:30616), C10H12N5O13P3, charge -4, SMILES NC1=NC=NC2=C1N=CN2[C@@H]1O[C@H](COP(=O)([O-])OP(=O)([O-])OP(=O)([O-])[O-])[C@@H](O)[C@H]1O
- H2O (WATER; mnx:WATER), H2O, charge 0, SMILES [H]O[H]
EC numbers: 3.6.3.18 (Transferred entry: 7.5.2.2)

The same reaction in each source database:
- ModelSEED rxn18528 (ATP phosphohydrolase (disaccharide-importing); 3.6.3.18-RXN.ce.metaexp.CPD-13431_CPD-13431; oligosaccharide-transporting ATPase): H2O [inside] + ATP [inside] + agarobiose [outside] = ADP [inside] + Phosphate [inside] + H+ [inside] + agarobiose [inside]
